Reaction: 1,2-Diacyl-sn-glycerol(16:1(9Z)/14:0) (MNXM1091519) + Phosphatidylethanolamine(18:2(9Z,12Z)/18:3(6Z,9Z,12Z)) (MNXM1093894) = 1-18:2(9Z,12Z)-2-lysophosphatidylethanolamine (MNXM1091656) + Triacylglycerol (16:1(9Z)/14:0/18:3(6Z,9Z,12Z)) (MNXM1094189)
Not balanced or not checked.
Compounds:
- 1,2-Diacyl-sn-glycerol(16:1(9Z)/14:0) (MNXM1091519; biggM:12dgr1619Z140)
- Phosphatidylethanolamine(18:2(9Z,12Z)/18:3(6Z,9Z,12Z)) (MNXM1093894; biggM:pe182n6183n6)
- 1-18:2(9Z,12Z)-2-lysophosphatidylethanolamine (MNXM1091656; biggM:1agpe182)
- Triacylglycerol (16:1(9Z)/14:0/18:3(6Z,9Z,12Z)) (MNXM1094189; biggM:tag1619Z140183n6)

The same reaction in each source database:
- BiGG: 1-18:2(9Z,12Z)-2-lysophosphatidylethanolamine + Triacylglycerol (16:1(9Z)/14:0/18:3(6Z,9Z,12Z)) = 1,2-Diacyl-sn-glycerol(16:1(9Z)/14:0) + Phosphatidylethanolamine(18:2(9Z,12Z)/18:3(6Z,9Z,12Z))

Names: Phospholipid: diacylglycerol acyltransferase (16:1(9Z)/14:0/18:3(6Z,9Z,12Z))

Source identifiers: BiGG PLDAGAT_HDE_MYRS_GLNA_PE_13_c
MetaNetX MNXR161415
